an [alpha-factor] (cpd42161) in ModelSEED biochemistry

Formed in:
- H2O [inside] + ATP [inside] + an [alpha-factor] [inside] => ADP [inside] + Phosphate [inside] + H+ [inside] + an [alpha-factor] [outside] (rxn48648)